Reaction: N-acetyl-D-mannosamine + phosphate = aldehydo-N-acetyl-D-mannosamine 6-phosphate + H2O
Mass and charge balanced.

The same reaction in each source database:
- SABIO-RK: H2O + N-Acetyl-D-mannosamine 6-phosphate = Phosphate + N-Acetylmannosamine

Names: N-acylneuraminate-9-phosphatase
EC numbers: 3.1.3.29 (N-acylneuraminate-9-phosphatase)
Source identifiers: SABIO-RK 10400
MetaNetX MNXR147766
